AMELY (Homo sapiens): relations recorded in Comparative Toxicogenomics Database
Gene-to-gene relations here were derived automatically, often by joining two papers through a shared chemical. They need not mean that one gene acts on the other.

AMELY is affected by CGP 52608 [PMID 28238834]; Lactic Acid [PMID 30851411]; arsenite(3-) [PMID 23974009]; benzo[a]pyrene [PMID 27901495].
AMELY is in a complex with RORA.